Hierarchy: Enzymes (part 21 of 31)
KEGG BRITE hierarchy ko01000

[3. Hydrolases]
    3.1.3.45 3-deoxy-manno-octulosonate-8-phosphatase
      K03270 kdsC; 3-deoxy-D-manno-octulosonate 8-phosphate phosphatase (KDO 8-P phosphatase) [EC:3.1.3.45]
    3.1.3.46 fructose-2,6-bisphosphate 2-phosphatase
      K01103 PFKFB3; 6-phosphofructo-2-kinase / fructose-2,6-biphosphatase 3 [EC:2.7.1.105 3.1.3.46]
      K14634 TIGAR; fructose-2,6-bisphosphatase [EC:3.1.3.46]
      K19028 PFKFB1; 6-phosphofructo-2-kinase / fructose-2,6-biphosphatase 1 [EC:2.7.1.105 3.1.3.46]
      K19029 PFKFB2; 6-phosphofructo-2-kinase / fructose-2,6-biphosphatase 2 [EC:2.7.1.105 3.1.3.46]
      K19030 PFKFB4; 6-phosphofructo-2-kinase / fructose-2,6-biphosphatase 4 [EC:2.7.1.105 3.1.3.46]
    3.1.3.47 [hydroxymethylglutaryl-CoA reductase (NADPH)]-phosphatase
    3.1.3.48 protein-tyrosine-phosphatase
      K01104 E3.1.3.48; protein-tyrosine phosphatase [EC:3.1.3.48]
      K01110 PTEN; phosphatidylinositol-3,4,5-trisphosphate 3-phosphatase and dual-specificity protein phosphatase PTEN [EC:3.1.3.16 3.1.3.48 3.1.3.67]
      K02555 MIH1; M-phase inducer tyrosine phosphatase [EC:3.1.3.48]
      K04458 PTPRR; receptor-type tyrosine-protein phosphatase R [EC:3.1.3.48]
      K04459 DUSP2S, MKP; dual specificity protein phosphatase [EC:3.1.3.16 3.1.3.48]
      K05693 PTPRM; receptor-type tyrosine-protein phosphatase mu [EC:3.1.3.48]
      K05694 PTPRB, PTPB; receptor-type tyrosine-protein phosphatase beta [EC:3.1.3.48]
      K05695 PTPRF, LAR; receptor-type tyrosine-protein phosphatase F [EC:3.1.3.48]
      K05696 PTPN1, PTP1B; tyrosine-protein phosphatase non-receptor type 1 [EC:3.1.3.48]
      K05697 PTPN6, SHP1; tyrosine-protein phosphatase non-receptor type 6 [EC:3.1.3.48]
      K05698 PTPRJ, DEP1, CD148; receptor-type tyrosine-protein phosphatase eta [EC:3.1.3.48]
      K05766 SSH; protein phosphatase slingshot [EC:3.1.3.16 3.1.3.48]
      K05866 CDC25B; M-phase inducer phosphatase 2 [EC:3.1.3.48]
      K05867 CDC25C; M-phase inducer phosphatase 3 [EC:3.1.3.48]
      K06478 PTPRC, CD45; receptor-type tyrosine-protein phosphatase C [EC:3.1.3.48]
      K06639 CDC14; cell division cycle 14 [EC:3.1.3.16 3.1.3.48]
      K06645 CDC25A; M-phase inducer phosphatase 1 [EC:3.1.3.48]
      K06776 PTPRK; receptor-type tyrosine-protein phosphatase kappa [EC:3.1.3.48]
      K06777 PTPRD; receptor-type tyrosine-protein phosphatase delta [EC:3.1.3.48]
      K06778 PTPRS; receptor-type tyrosine-protein phosphatase S [EC:3.1.3.48]
      K07293 PTPN11, SHP2; tyrosine-protein phosphatase non-receptor type 11 [EC:3.1.3.48]
      K07817 PTPRN; receptor-type tyrosine-protein phosphatase N [EC:3.1.3.48]
      K08114 PTPRZ; receptor-type tyrosine-protein phosphatase zeta [EC:3.1.3.48]
      K11240 MSG5; tyrosine-protein phosphatase MSG5 [EC:3.1.3.48]
      K13297 PTPRT; receptor-type tyrosine-protein phosphatase T [EC:3.1.3.48]
      K14165 K14165; atypical dual specificity phosphatase [EC:3.1.3.16 3.1.3.48]
      K14167 CDKN3, KAP; cyclin-dependent kinase inhibitor 3 [EC:3.1.3.16 3.1.3.48]
      K14394 ACP1; low molecular weight phosphotyrosine protein phosphatase [EC:3.1.3.2 3.1.3.48]
      K14819 DUSP12, YVH1; dual specificity phosphatase 12 [EC:3.1.3.16 3.1.3.48]
      K15616 EYA1; eyes absent homolog 1 [EC:3.1.3.48]
      K16662 PTPRU; receptor-type tyrosine-protein phosphatase U [EC:3.1.3.48]
      K16667 PTPRG; receptor-type tyrosine-protein phosphatase gamma [EC:3.1.3.48]
      K16910 PTPRQ; receptor-type tyrosine-protein phosphatase Q [EC:3.1.3.48]
      K17614 DUSP3, VHR; dual specificity protein phosphatase 3 [EC:3.1.3.16 3.1.3.48]
      K17619 MDP1; magnesium-dependent phosphatase 1 [EC:3.1.3.48 3.1.3.-]
      K17620 EYA2; eyes absent homolog 2 [EC:3.1.3.48]
      K17621 EYA3; eyes absent homolog 3 [EC:3.1.3.48]
      K17622 EYA4; eyes absent homolog 4 [EC:3.1.3.48]
      K18018 PTPN5; tyrosine-protein phosphatase non-receptor type 5 [EC:3.1.3.48]
      K18019 PTPN7; tyrosine-protein phosphatase non-receptor type 7 [EC:3.1.3.48]
      K18024 PTPN12_18_22; tyrosine-protein phosphatase non-receptor type 12/18/22 [EC:3.1.3.48]
      K18025 PTPN14_21; tyrosine-protein phosphatase non-receptor type 14/21 [EC:3.1.3.48]
      K18026 PTPN2, PTPT; tyrosine-protein phosphatase non-receptor type 2 [EC:3.1.3.48]
      K18027 PTPN3, PTPH1; tyrosine-protein phosphatase non-receptor type 3 [EC:3.1.3.48]
      K18032 PTPRA; receptor-type tyrosine-protein phosphatase A [EC:3.1.3.48]
      K18033 PTPRE; receptor-type tyrosine-protein phosphatase epsilon [EC:3.1.3.48]
      K18034 PTPRH, SAP1; receptor-type tyrosine-protein phosphatase H [EC:3.1.3.48]
      K18035 PTPRO; receptor-type tyrosine-protein phosphatase O [EC:3.1.3.48]
      K18036 PTPRV, ESP; receptor-type tyrosine-protein phosphatase V [EC:3.1.3.48]
      K18037 PTPN4, MEG; tyrosine-protein phosphatase non-receptor type 4 [EC:3.1.3.48]
      K18038 PTPN9, MEG2; tyrosine-protein phosphatase non-receptor type 9 [EC:3.1.3.48]
      K18039 PTPN20; tyrosine-protein phosphatase non-receptor type 20 [EC:3.1.3.48]
      K18040 PTPN23; tyrosine-protein phosphatase non-receptor type 23 [EC:3.1.3.48]
      K18041 PTP4A; protein tyrosine phosphatase type IVA [EC:3.1.3.48]
      K18043 OCA1; tyrosine-protein phosphatase OCA1 [EC:3.1.3.48]
      K18045 SIW14, OCA3; tyrosine-protein phosphatase SIW14 [EC:3.1.3.48]
      K18046 OCA6; tyrosine-protein phosphatase OCA6 [EC:3.1.3.48]
      K18065 CDC25; Cdc25 family phosphatase [EC:3.1.3.48 1.20.4.1]
      K18082 MTMR3_4, ZFYVE10_11; myotubularin-related protein 3/4 [EC:3.1.3.48 3.1.3.64 3.1.3.95]
      K18498 DUSP9, MKP4; dual specificity protein phosphatase 9 [EC:3.1.3.16 3.1.3.48]
      K18993 UBASH3, STS; ubiquitin-associated and SH3 domain-containing protein [EC:3.1.3.48]
      K19269 PGP, PGLP; phosphoglycolate phosphatase [EC:3.1.3.18 3.1.3.48]
      K19806 PTP2_3; tyrosine-protein phosphatase 2/3 [EC:3.1.3.48]
      K19812 SDP1; dual-specificity protein phosphatase SDP1 [EC:3.1.3.48]
      K20216 DUSP10; dual specificity protein phosphatase 10 [EC:3.1.3.16 3.1.3.48]
      K20220 PTP-ER; tyrosine-protein phosphatase ERK [EC:3.1.3.48]
      K20551 MKP2; dual specificity protein phosphatase 1B [EC:3.1.3.16 3.1.3.48]
      K20945 vpsU; tyrosine-protein phosphatase [EC:3.1.3.48]
      K21278 DUSP1; dual specificity protein phosphatase 1 [EC:3.1.3.16 3.1.3.48]
      K21946 DUSP6; dual specificity protein phosphatase 6 [EC:3.1.3.16 3.1.3.48]
      K23474 yopH; tyrosine-protein phosphatase YopH [EC:3.1.3.48]
      K23866 hopD2; effector protein HopD2 [EC:3.1.3.48]
      K25307 wzb, etp; low molecular weight protein-tyrosine phosphatase [EC:3.1.3.48]
      K25994 H1L; Poxviridae dual specificity protein phosphatase H1 [EC:3.1.3.48 3.1.3.-]
      K26451 PTP; Alphabaculovirus tyrosine-protein phosphatase [EC:3.1.3.48]
    3.1.3.49 [pyruvate kinase]-phosphatase
    3.1.3.50 sorbitol-6-phosphatase
      K19270 hxpA; mannitol-1-/sugar-/sorbitol-6-phosphatase [EC:3.1.3.22 3.1.3.23 3.1.3.50]
      K24204 hxpB; mannitol-1-/sugar-/sorbitol-6-/2-deoxyglucose-6-phosphatase [EC:3.1.3.22 3.1.3.23 3.1.3.50 3.1.3.68]
    3.1.3.51 dolichyl-phosphatase
    3.1.3.52 [3-methyl-2-oxobutanoate dehydrogenase (2-methylpropanoyl-transferring)]-phosphatase
    3.1.3.53 [myosin-light-chain] phosphatase
    3.1.3.54 fructose-2,6-bisphosphate 6-phosphatase
    3.1.3.55 caldesmon-phosphatase
    3.1.3.56 inositol-polyphosphate 5-phosphatase
      K01106 INPP5A; inositol polyphosphate 5-phosphatase INPP5A [EC:3.1.3.56]
      K24221 IP5P1_2; type I inositol polyphosphate 5-phosphatase IP5P1/2 [EC:3.1.3.56]
      K24222 INPP5J_K; inositol polyphosphate 5-phosphatase INPP5J/K [EC:3.1.3.56]
    3.1.3.57 inositol-1,4-bisphosphate 1-phosphatase
      K01107 INPP1; inositol polyphosphate 1-phosphatase [EC:3.1.3.57]
      K15422 SAL; 3'(2'), 5'-bisphosphate nucleotidase / inositol polyphosphate 1-phosphatase [EC:3.1.3.7 3.1.3.57]
    3.1.3.58 sugar-terminal-phosphatase
    3.1.3.59 alkylacetylglycerophosphatase
    3.1.3.60 phosphoenolpyruvate phosphatase
      K24670 K24670; 2',3'-cyclic-nucleotide 2'-phosphodiesterase / phosphoenolpyruvate phosphatase [EC:3.1.4.16 3.1.3.60]
    3.1.3.62 multiple inositol-polyphosphate phosphatase
      K03103 MINPP1; multiple inositol-polyphosphate phosphatase / 2,3-bisphosphoglycerate 3-phosphatase [EC:3.1.3.62 3.1.3.80]
    3.1.3.63 2-carboxy-D-arabinitol-1-phosphatase
      K22200 E3.1.3.63; 2-carboxy-D-arabinitol-1-phosphatase [EC:3.1.3.63]
    3.1.3.64 phosphatidylinositol-3-phosphatase
      K01108 MTM1; myotubularin [EC:3.1.3.64 3.1.3.95]
      K18081 MTMR1_2; myotubularin-related protein 1/2 [EC:3.1.3.64 3.1.3.95]
      K18082 MTMR3_4, ZFYVE10_11; myotubularin-related protein 3/4 [EC:3.1.3.48 3.1.3.64 3.1.3.95]
      K18083 MTMR6_7_8; myotubularin-related protein 6/7/8 [EC:3.1.3.64 3.1.3.95]
      K18086 MTMR14; myotubularin-related protein 14 [EC:3.1.3.64 3.1.3.95]
      K21302 sapM; phosphatidylinositol-3-phosphatase [EC:3.1.3.64]
    3.1.3.66 phosphatidylinositol-3,4-bisphosphate 4-phosphatase
      K01109 INPP4; inositol polyphosphate-4-phosphatase [EC:3.1.3.66]
    3.1.3.67 phosphatidylinositol-3,4,5-trisphosphate 3-phosphatase
      K01110 PTEN; phosphatidylinositol-3,4,5-trisphosphate 3-phosphatase and dual-specificity protein phosphatase PTEN [EC:3.1.3.16 3.1.3.48 3.1.3.67]
    3.1.3.68 2-deoxyglucose-6-phosphatase
      K01111 E3.1.3.68; 2-deoxyglucose-6-phosphatase [EC:3.1.3.68]
      K24204 hxpB; mannitol-1-/sugar-/sorbitol-6-/2-deoxyglucose-6-phosphatase [EC:3.1.3.22 3.1.3.23 3.1.3.50 3.1.3.68]
    3.1.3.69 glucosylglycerol 3-phosphatase
      K05978 stpA; glucosylglycerol 3-phosphatase [EC:3.1.3.69]
    3.1.3.70 mannosyl-3-phosphoglycerate phosphatase
      K07026 E3.1.3.70; mannosyl-3-phosphoglycerate phosphatase [EC:3.1.3.70]
    3.1.3.71 2-phosphosulfolactate phosphatase
      K05979 comB; 2-phosphosulfolactate phosphatase [EC:3.1.3.71]
    3.1.3.72 5-phytase
    3.1.3.73 adenosylcobalamin/alpha-ribazole phosphatase
      K02226 cobC, phpB; alpha-ribazole phosphatase [EC:3.1.3.73]
      K22316 rhnA-cobC; ribonuclease H / adenosylcobalamin/alpha-ribazole phosphatase [EC:3.1.26.4 3.1.3.73]
    3.1.3.74 pyridoxal phosphatase
      K07758 PDXP; pyridoxal phosphatase [EC:3.1.3.74]
      K13248 PHOSPHO2; pyridoxal phosphate phosphatase PHOSPHO2 [EC:3.1.3.74]
      K28853 ybhA; pyridoxal phosphatase [EC:3.1.3.74]
      K28854 yigL; sugar-phosphatase / pyridoxal phosphatase [EC:3.1.3.23 3.1.3.74]
    3.1.3.75 phosphoethanolamine/phosphocholine phosphatase
      K06124 PHOSPHO1; phosphoethanolamine/phosphocholine phosphatase [EC:3.1.3.75]
      K21830 pchP; phosphoethanolamine/phosphocholine phosphatase [EC:3.1.3.75]
    3.1.3.76 lipid-phosphate phosphatase
      K08726 EPHX2; soluble epoxide hydrolase / lipid-phosphate phosphatase [EC:3.3.2.10 3.1.3.76]
    3.1.3.77 acireductone synthase
      K09880 mtnC, ENOPH1; enolase-phosphatase E1 [EC:3.1.3.77]
      K16054 DEP1; methylthioribulose 1-phosphate dehydratase / enolase-phosphatase E1 [EC:4.2.1.109 3.1.3.77]
    3.1.3.78 phosphatidylinositol-4,5-bisphosphate 4-phosphatase
      K13084 TMEM55; phosphatidylinositol-4,5-bisphosphate 4-phosphatase [EC:3.1.3.78]
      K13085 ipgD, sopB; phosphatidylinositol-4,5-bisphosphate 4-phosphatase [EC:3.1.3.78]
    3.1.3.79 mannosylfructose-phosphate phosphatase
      K13086 mfppA; mannosylfructose-6-phosphate phosphatase [EC:3.1.3.79]
    3.1.3.80 2,3-bisphosphoglycerate 3-phosphatase
      K03103 MINPP1; multiple inositol-polyphosphate phosphatase / 2,3-bisphosphoglycerate 3-phosphatase [EC:3.1.3.62 3.1.3.80]
    3.1.3.82 D-glycero-beta-D-manno-heptose 1,7-bisphosphate 7-phosphatase
      K03273 gmhB; D-glycero-D-manno-heptose 1,7-bisphosphate phosphatase [EC:3.1.3.82 3.1.3.83]
    3.1.3.83 D-glycero-alpha-D-manno-heptose 1,7-bisphosphate 7-phosphatase
      K03273 gmhB; D-glycero-D-manno-heptose 1,7-bisphosphate phosphatase [EC:3.1.3.82 3.1.3.83]
    3.1.3.84 ADP-ribose 1''-phosphate phosphatase
      K15529 POA1; ADP-ribose 1''-phosphate phosphatase [EC:3.1.3.84]
    3.1.3.85 glucosyl-3-phosphoglycerate phosphatase
      K22306 gpgP; glucosyl-3-phosphoglycerate phosphatase [EC:3.1.3.85]
    3.1.3.86 phosphatidylinositol-3,4,5-trisphosphate 5-phosphatase
      K03084 SHIP1, INPP5D; phosphatidylinositol-3,4,5-trisphosphate 5-phosphatase 1 [EC:3.1.3.86]
      K15909 SHIP2, INPPL1; phosphatidylinositol-3,4,5-trisphosphate 5-phosphatase 2 [EC:3.1.3.86]
    3.1.3.87 2-hydroxy-3-keto-5-methylthiopentenyl-1-phosphate phosphatase
      K08966 mtnX; 2-hydroxy-3-keto-5-methylthiopentenyl-1-phosphate phosphatase [EC:3.1.3.87]
    3.1.3.88 5''-phosphoribostamycin phosphatase
      K13555 btrP, neoI; 5''-phosphoribostamycin phosphatase [EC:3.1.3.88]
    3.1.3.89 5'-deoxynucleotidase
      K06952 yfdR; 5'-nucleotidase [EC:3.1.3.89]
      K07023 YGK1, HDDC2; 5'-deoxynucleotidase [EC:3.1.3.89]
      K08722 yfbR; 5'-deoxynucleotidase [EC:3.1.3.89]
      K21510 dmp; Demerecviridae 5'-deoxynucleotidase [EC:3.1.3.89]
    3.1.3.90 maltose 6'-phosphate phosphatase
      K06896 mapP; maltose 6'-phosphate phosphatase [EC:3.1.3.90]
    3.1.3.91 7-methylguanosine nucleotidase
      K24242 NT5C3; 7-methylguanosine nucleotidase [EC:3.1.3.91]
    3.1.3.92 kanosamine-6-phosphate phosphatase
      K18654 ntdB; kanosamine-6-phosphate phosphatase [EC:3.1.3.92]
    3.1.3.93 L-galactose 1-phosphate phosphatase
      K10047 VTC4; inositol-phosphate phosphatase / L-galactose 1-phosphate phosphatase [EC:3.1.3.25 3.1.3.93]
      K18649 IMPL2; inositol-phosphate phosphatase / L-galactose 1-phosphate phosphatase / histidinol-phosphatase [EC:3.1.3.25 3.1.3.93 3.1.3.15]
    3.1.3.94 D-galactose 1-phosphate phosphatase
    3.1.3.95 phosphatidylinositol-3,5-bisphosphate 3-phosphatase
      K01108 MTM1; myotubularin [EC:3.1.3.64 3.1.3.95]
      K18081 MTMR1_2; myotubularin-related protein 1/2 [EC:3.1.3.64 3.1.3.95]
      K18082 MTMR3_4, ZFYVE10_11; myotubularin-related protein 3/4 [EC:3.1.3.48 3.1.3.64 3.1.3.95]
      K18083 MTMR6_7_8; myotubularin-related protein 6/7/8 [EC:3.1.3.64 3.1.3.95]
      K18086 MTMR14; myotubularin-related protein 14 [EC:3.1.3.64 3.1.3.95]
    3.1.3.96 pseudouridine 5'-phosphatase
      K17623 PUDP, HDHD1; pseudouridine 5'-phosphatase [EC:3.1.3.96]
    3.1.3.97 3',5'-nucleoside bisphosphate phosphatase
      K07053 E3.1.3.97; 3',5'-nucleoside bisphosphate phosphatase [EC:3.1.3.97]
    3.1.3.99 IMP-specific 5'-nucleotidase
      K18550 ISN1; IMP and pyridine-specific 5'-nucleotidase [EC:3.1.3.99 3.1.3.-]
    3.1.3.100 thiamine phosphate phosphatase
      K06949 rsgA, engC; ribosome biogenesis GTPase / thiamine phosphate phosphatase [EC:3.6.1.- 3.1.3.100]
      K22911 TH2; thiamine phosphate phosphatase / amino-HMP aminohydrolase [EC:3.1.3.100 3.5.99.-]
    3.1.3.101 validoxylamine A 7'-phosphate phosphatase
      K20437 vldH; validoxylamine A 7'-phosphate phosphatase [EC:3.1.3.101]
    3.1.3.102 FMN hydrolase
      K20860 FHY1; FMN hydrolase / 5-amino-6-(5-phospho-D-ribitylamino)uracil phosphatase [EC:3.1.3.102 3.1.3.104]
      K20861 ybjI; FMN hydrolase / 5-amino-6-(5-phospho-D-ribitylamino)uracil phosphatase [EC:3.1.3.102 3.1.3.104]
      K20862 yigB; FMN hydrolase / 5-amino-6-(5-phospho-D-ribitylamino)uracil phosphatase [EC:3.1.3.102 3.1.3.104]
      K20884 FHY; riboflavin kinase / FMN hydrolase [EC:2.7.1.26 3.1.3.102]
    3.1.3.103 3-deoxy-D-glycero-D-galacto-nonulopyranosonate 9-phosphatase
      K21055 E3.1.3.103; 3-deoxy-D-glycero-D-galacto-nononate 9-phosphatase [EC:3.1.3.103]
    3.1.3.104 5-amino-6-(5-phospho-D-ribitylamino)uracil phosphatase
      K20860 FHY1; FMN hydrolase / 5-amino-6-(5-phospho-D-ribitylamino)uracil phosphatase [EC:3.1.3.102 3.1.3.104]
      K20861 ybjI; FMN hydrolase / 5-amino-6-(5-phospho-D-ribitylamino)uracil phosphatase [EC:3.1.3.102 3.1.3.104]
      K20862 yigB; FMN hydrolase / 5-amino-6-(5-phospho-D-ribitylamino)uracil phosphatase [EC:3.1.3.102 3.1.3.104]
      K21063 K21063; 5-amino-6-(5-phospho-D-ribitylamino)uracil phosphatase [EC:3.1.3.104]
      K21064 ycsE, yitU, ywtE; 5-amino-6-(5-phospho-D-ribitylamino)uracil phosphatase [EC:3.1.3.104]
      K22912 PYRP2; 5-amino-6-(5-phospho-D-ribitylamino)uracil phosphatase [EC:3.1.3.104]
    3.1.3.105 N-acetyl-D-muramate 6-phosphate phosphatase
      K22292 mupP; N-acetyl-D-muramate 6-phosphate phosphatase [EC:3.1.3.105]
    3.1.3.106 2-lysophosphatidate phosphatase
      K23736 PHM8; 2-lysophosphatidate phosphatase [EC:3.1.3.106]
      K23737 NPC3; 2-lysophosphatidate phosphatase [EC:3.1.3.106]
    3.1.3.107 amicoumacin phosphatase
      K23984 amiO; amicoumacin phosphatase [EC:3.1.3.107]
    3.1.3.108 nocturnin
      K18764 NOCT, CCRN4L; nocturnin [EC:3.1.3.108]
    3.1.3.109 ribulose-1,5-bisphosphate 5-phosphatase
      K26210 E3.1.3.109; ribulose-1,5-bisphosphate 5-phosphatase [EC:3.1.3.109]
    3.1.3.110 4'-phosphopantetheine phosphatase
      K18569 thnH; 4'-phosphopantetheine phosphatase [EC:3.1.3.110]
    3.1.3.111 decaprenylphosphoryl-5-phosphoribose phosphatase
      K27842 E3.1.3.111; decaprenylphosphoryl-5-phosphoribose phosphatase [EC:3.1.3.111]
    3.1.3.112 4'-phosphooxetanocin A phosphatase
      K27843 oxsA; 4'-phosphooxetanocin A phosphatase [EC:3.1.3.112]
    3.1.3.113 phospholipid phosphatase
      K01080 PLPP1_2_3; phospholipid phosphatase [EC:3.1.3.4 3.1.3.113 3.1.3.114 3.1.3.115]
    3.1.3.114 sphingoid-base-1-phosphate phosphatase
      K01080 PLPP1_2_3; phospholipid phosphatase [EC:3.1.3.4 3.1.3.113 3.1.3.114 3.1.3.115]
      K04716 SGPP1; sphingosine-1-phosphate phosphatase 1 [EC:3.1.3.114]
      K04717 SGPP2; sphingosine-1-phosphate phosphotase 2 [EC:3.1.3.114]
      K23451 LCB3, YSR3; dihydrosphingosine 1-phosphate phosphatase [EC:3.1.3.114]
    3.1.3.115 ceramide-1-phosphate phosphatase
      K01080 PLPP1_2_3; phospholipid phosphatase [EC:3.1.3.4 3.1.3.113 3.1.3.114 3.1.3.115]
  3.1.4 Phosphoric-diester hydrolases
    3.1.4.1 phosphodiesterase I
      K01513 ENPP1_3, CD203; ectonucleotide pyrophosphatase/phosphodiesterase family member 1/3 [EC:3.1.4.1 3.6.1.9]
      K15363 FAN1, MTMR15; fanconi-associated nuclease 1 [EC:3.1.21.- 3.1.4.1]
    3.1.4.2 glycerophosphocholine phosphodiesterase
      K18695 GPCPD1; glycerophosphocholine phosphodiesterase GPCPD1 [EC:3.1.4.2]
      K28873 GDPD5; glycerophosphocholine phosphodiesterase [EC:3.1.4.2]
    3.1.4.3 phospholipase C
      K01114 plc; phospholipase C [EC:3.1.4.3]
      K16619 plc, cpa; phospholipase C / alpha-toxin [EC:3.1.4.3]
    3.1.4.4 phospholipase D
      K01115 PLD1_2; phospholipase D1/2 [EC:3.1.4.4]
      K16860 PLD3_4; phospholipase D3/4 [EC:3.1.4.4]
      K17717 pld; phospholipase D [EC:3.1.4.4]
    3.1.4.11 phosphoinositide phospholipase C
      K01116 PLCG1; phosphatidylinositol phospholipase C, gamma-1 [EC:3.1.4.11]
      K05857 PLCD; phosphatidylinositol phospholipase C, delta [EC:3.1.4.11]
      K05858 PLCB; phosphatidylinositol phospholipase C, beta [EC:3.1.4.11]
      K05859 PLCG2; phosphatidylinositol phospholipase C, gamma-2 [EC:3.1.4.11]
      K05860 PLCE; phosphatidylinositol phospholipase C, epsilon [EC:3.1.4.11]
      K05861 PLCZ; phosphatidylinositol phospholipase C, zeta [EC:3.1.4.11]
      K19006 PLCH; phosphatidylinositol phospholipase C, eta [EC:3.1.4.11]
    3.1.4.12 sphingomyelin phosphodiesterase
      K01117 sph; sphingomyelin phosphodiesterase [EC:3.1.4.12]
      K12350 SMPD1, ASM; sphingomyelin phosphodiesterase [EC:3.1.4.12]
      K12351 SMPD2; sphingomyelin phosphodiesterase 2 [EC:3.1.4.12]
      K12352 SMPD3; sphingomyelin phosphodiesterase 3 [EC:3.1.4.12]
      K12353 SMPD4; sphingomyelin phosphodiesterase 4 [EC:3.1.4.12]
      K12354 ENPP7; ectonucleotide pyrophosphatase/phosphodiesterase family member 7 [EC:3.1.4.12]
      K28874 spmT; sphingomyelin phosphodiesterase [EC:3.1.4.12]
    3.1.4.13 serine-ethanolaminephosphate phosphodiesterase
    3.1.4.14 [acyl-carrier-protein] phosphodiesterase
      K08682 acpH; acyl carrier protein phosphodiesterase [EC:3.1.4.14]
      K28885 pptH; [acyl-carrier-protein] phosphodiesterase [EC:3.1.4.14]
    3.1.4.16 2',3'-cyclic-nucleotide 2'-phosphodiesterase
      K01119 cpdB; 2',3'-cyclic-nucleotide 2'-phosphodiesterase / 3'-nucleotidase [EC:3.1.4.16 3.1.3.6]
      K08693 yfkN; 2',3'-cyclic-nucleotide 2'-phosphodiesterase / 3'-nucleotidase / 5'-nucleotidase [EC:3.1.4.16 3.1.3.6 3.1.3.5]
      K09769 ymdB; 2',3'-cyclic-nucleotide 2'-phosphodiesterase [EC:3.1.4.16]
      K24670 K24670; 2',3'-cyclic-nucleotide 2'-phosphodiesterase / phosphoenolpyruvate phosphatase [EC:3.1.4.16 3.1.3.60]
    3.1.4.17 3',5'-cyclic-nucleotide phosphodiesterase
      K01120 cpdP; 3',5'-cyclic-nucleotide phosphodiesterase [EC:3.1.4.17]
      K07097 E3.1.4.17; 3',5'-cyclic-nucleotide phosphodiesterase [EC:3.1.4.17]
      K13296 PDE3B; cGMP-inhibited 3',5'-cyclic phosphodiesterase B [EC:3.1.4.17]
      K13298 PDE11; dual 3',5'-cyclic-AMP and -GMP phosphodiesterase 11 [EC:3.1.4.17 3.1.4.35]
      K13755 PDE1; calcium/calmodulin-dependent 3',5'-cyclic nucleotide phosphodiesterase [EC:3.1.4.17]
      K18283 PDE2A; cGMP-dependent 3',5'-cyclic phosphodiesterase [EC:3.1.4.17]
      K18438 PDE10; cAMP and cAMP-inhibited cGMP 3',5'-cyclic phosphodiesterase 10 [EC:3.1.4.17 3.1.4.35]
      K19021 PDE3A; cGMP-inhibited 3',5'-cyclic phosphodiesterase A [EC:3.1.4.17]
    3.1.4.35 3',5'-cyclic-GMP phosphodiesterase
      K08718 PDE6A; rod cGMP-specific 3',5'-cyclic phosphodiesterase subunit alpha [EC:3.1.4.35]
      K13298 PDE11; dual 3',5'-cyclic-AMP and -GMP phosphodiesterase 11 [EC:3.1.4.17 3.1.4.35]
      K13756 PDE6B; rod cGMP-specific 3',5'-cyclic phosphodiesterase subunit beta [EC:3.1.4.35]
      K13757 PDE6C; cone cGMP-specific 3',5'-cyclic phosphodiesterase subunit alpha' [EC:3.1.4.35]
      K13761 PDE9; high affinity cGMP-specific 3',5'-cyclic phosphodiesterase 9 [EC:3.1.4.35]
      K13762 PDE5; cGMP-specific 3',5'-cyclic phosphodiesterase [EC:3.1.4.35]
      K13763 PDE6N; cGMP-specific 3',5'-cyclic phosphodiesterase, invertebrate [EC:3.1.4.35]
      K18438 PDE10; cAMP and cAMP-inhibited cGMP 3',5'-cyclic phosphodiesterase 10 [EC:3.1.4.17 3.1.4.35]
    3.1.4.37 2',3'-cyclic-nucleotide 3'-phosphodiesterase
      K01121 CNP; 2',3'-cyclic-nucleotide 3'-phosphodiesterase [EC:3.1.4.37]
      K15435 CPD1; 2',3'-cyclic-nucleotide 3'-phosphodiesterase [EC:3.1.4.37]
    3.1.4.38 glycerophosphocholine cholinephosphodiesterase
    3.1.4.39 alkylglycerophosphoethanolamine phosphodiesterase
      K01122 ENPP2; ectonucleotide pyrophosphatase/phosphodiesterase family member 2 [EC:3.1.4.39]
      K22387 GDPD1_3, GDE4_7; lysophospholipase D [EC:3.1.4.39]
    3.1.4.40 CMP-N-acylneuraminate phosphodiesterase
    3.1.4.41 sphingomyelin phosphodiesterase D
      K01123 SMaseD; sphingomyelin phosphodiesterase D [EC:3.1.4.41]
    3.1.4.42 glycerol-1,2-cyclic-phosphate 2-phosphodiesterase
    3.1.4.43 glycerophosphoinositol inositolphosphodiesterase
      K01124 GDPD2; glycerophosphoinositol inositolphosphodiesterase [EC:3.1.4.43]
    3.1.4.44 glycerophosphoinositol glycerophosphodiesterase
      K19179 GDE1; glycerophosphoinositol glycerophosphodiesterase [EC:3.1.4.44]
    3.1.4.45 N-acetylglucosamine-1-phosphodiester alpha-N-acetylglucosaminidase
      K01125 NAGPA; N-acetylglucosamine-1-phosphodiester alpha-N-acetylglucosaminidase [EC:3.1.4.45]
    3.1.4.46 glycerophosphodiester phosphodiesterase
      K01126 E3.1.4.46, glpQ, ugpQ; glycerophosphoryl diester phosphodiesterase [EC:3.1.4.46]
      K18696 GDE1; glycerophosphodiester phosphodiesterase [EC:3.1.4.46]
    3.1.4.48 dolichylphosphate-glucose phosphodiesterase
    3.1.4.49 dolichylphosphate-mannose phosphodiesterase
    3.1.4.50 glycosylphosphatidylinositol phospholipase D
      K01127 GPLD1; glycosylphosphatidylinositol phospholipase D [EC:3.1.4.50]
    3.1.4.51 glucose-1-phospho-D-mannosylglycoprotein phosphodiesterase
    3.1.4.52 cyclic-guanylate-specific phosphodiesterase
      K07181 cdgJ; c-di-GMP phosphodiesterase [EC:3.1.4.52]
      K13243 dos, pdeO; c-di-GMP-specific phosphodiesterase [EC:3.1.4.52]
      K13244 pdeL; c-di-GMP-specific phosphodiesterase [EC:3.1.4.52]
      K13245 pdeA; c-di-GMP-specific phosphodiesterase [EC:3.1.4.52]
      K13246 vieA; c-di-GMP phosphodiesterase [EC:3.1.4.52]
      K14051 gmr, pdeR; c-di-GMP phosphodiesterase Gmr [EC:3.1.4.52]
      K20962 cdgC; c-di-GMP phosphodiesterase [EC:3.1.4.52]
      K20963 acgA; c-di-GMP phosphodiesterase [EC:3.1.4.52]
      K20964 cdpA; c-di-GMP phosphodiesterase [EC:3.1.4.52]
      K20965 rocS; c-di-GMP phosphodiesterase [EC:3.1.4.52]
      K20966 mbaA; c-di-GMP phosphodiesterase [EC:3.1.4.52]
      K21024 bifA; c-di-GMP phosphodiesterase [EC:3.1.4.52]
      K21086 pdeH; c-di-GMP phosphodiesterase [EC:3.1.4.52]
      K21090 adrB, pdeD; c-di-GMP phosphodiesterase [EC:3.1.4.52]
      K26148 K26148; c-di-GMP phosphodiesterase [EC:3.1.4.52]
      K26149 K26149; c-di-GMP phosphodiesterase [EC:3.1.4.52]
    3.1.4.53 3',5'-cyclic-AMP phosphodiesterase
      K03651 cpdA; 3',5'-cyclic-AMP phosphodiesterase [EC:3.1.4.53]
      K13293 PDE4; cAMP-specific phosphodiesterase 4 [EC:3.1.4.53]
      K13294 PDEB2, PDE2B; cAMP-specific phosphodiesterase [EC:3.1.4.53]
      K18436 PDE7; high affinity cAMP-specific 3',5'-cyclic phosphodiesterase 7 [EC:3.1.4.53]
      K18437 PDE8; high affinity cAMP-specific and IBMX-insensitive 3',5'-cyclic phosphodiesterase 8 [EC:3.1.4.53]
    3.1.4.54 N-acetylphosphatidylethanolamine-hydrolysing phospholipase D
      K13985 NAPEPLD; N-acyl-phosphatidylethanolamine-hydrolysing phospholipase D [EC:3.1.4.54]
    3.1.4.55 phosphoribosyl 1,2-cyclic phosphate phosphodiesterase
      K06167 phnP; phosphoribosyl 1,2-cyclic phosphate phosphodiesterase [EC:3.1.4.55]
    3.1.4.56 7,8-dihydroneopterin 2',3'-cyclic phosphate phosphodiesterase
      K17487 mptB; 7,8-dihydroneopterin 2',3'-cyclic phosphate phosphodiesterase [EC:3.1.4.56]
    3.1.4.57 phosphoribosyl 1,2-cyclic phosphate 1,2-diphosphodiesterase
      K20859 phnPP; phosphoribosyl 1,2-cyclic phosphate 1,2-diphosphodiesterase [EC:3.1.4.57]
    3.1.4.58 RNA 2',3'-cyclic 3'-phosphodiesterase
      K01975 thpR; RNA 2',3'-cyclic 3'-phosphodiesterase [EC:3.1.4.58]
    3.1.4.59 cyclic-di-AMP phosphodiesterase
      K22927 gdpP; cyclic-di-AMP phosphodiesterase [EC:3.1.4.59]
    3.1.4.60 pApA phosphodiesterase
    3.1.4.61 cyclic 2,3-diphosphoglycerate hydrolase
    3.1.4.62 phosphatidylethanolamine phospholipase C
      K04714 SGMS; sphingomyelin synthase / ceramide phosphoethanolamine synthase / phosphatidylethanolamine phospholipase C [EC:2.7.8.27 2.7.8.48 3.1.4.62]
      K22697 SAMD8; ceramide phosphoethanolamine synthase / phosphatidylethanolamine phospholipase C [EC:2.7.8.48 3.1.4.62]
  3.1.5 Triphosphoric-monoester hydrolases
    3.1.5.1 dGTPase
      K01129 dgt; dGTPase [EC:3.1.5.1]
  3.1.6 Sulfuric-ester hydrolases
    3.1.6.1 arylsulfatase (type I)
      K01130 atsA, aslA; arylsulfatase [EC:3.1.6.1]
    3.1.6.2 steryl-sulfatase
      K01131 STS; steryl-sulfatase [EC:3.1.6.2]
    3.1.6.3 glycosulfatase
    3.1.6.4 N-acetylgalactosamine-6-sulfatase
      K01132 GALNS; N-acetylgalactosamine-6-sulfatase [EC:3.1.6.4]
    3.1.6.6 choline-sulfatase
      K01133 betC; choline-sulfatase [EC:3.1.6.6]
    3.1.6.7 cellulose-polysulfatase
    3.1.6.8 cerebroside-sulfatase
      K01134 ARSA; arylsulfatase A [EC:3.1.6.8]
    3.1.6.9 chondro-4-sulfatase
    3.1.6.10 chondro-6-sulfatase
    3.1.6.11 disulfoglucosamine-6-sulfatase
    3.1.6.12 N-acetylgalactosamine-4-sulfatase
      K01135 ARSB; arylsulfatase B [EC:3.1.6.12]
    3.1.6.13 iduronate-2-sulfatase
      K01136 IDS; iduronate 2-sulfatase [EC:3.1.6.13]
    3.1.6.14 N-acetylglucosamine-6-sulfatase
      K01137 GNS; N-acetylglucosamine-6-sulfatase [EC:3.1.6.14]
    3.1.6.15 N-sulfoglucosamine-3-sulfatase
    3.1.6.16 monomethyl-sulfatase
    3.1.6.17 D-lactate-2-sulfatase
    3.1.6.18 glucuronate-2-sulfatase
    3.1.6.19 (R)-specific secondary-alkylsulfatase (type III)
      K28678 pisa1; (R)-specific secondary-alkylsulfatase (type III) [EC:3.1.6.19]
    3.1.6.20 S-sulfosulfanyl-L-cysteine sulfohydrolase
      K17224 soxB; S-sulfosulfanyl-L-cysteine sulfohydrolase [EC:3.1.6.20]
    3.1.6.21 linear primary-alkylsulfatase
      K25227 sdsA1; linear primary-alkylsulfatase [EC:3.1.6.21]
    3.1.6.22 branched primary-alkylsulfatase
  3.1.7 Diphosphoric-monoester hydrolases
    3.1.7.1 prenyl-diphosphatase
    3.1.7.2 guanosine-3',5'-bis(diphosphate) 3'-diphosphatase
      K01139 spoT; GTP diphosphokinase / guanosine-3',5'-bis(diphosphate) 3'-diphosphatase [EC:2.7.6.5 3.1.7.2]
      K21138 HDDC3; guanosine-3',5'-bis(diphosphate) 3'-pyrophosphohydrolase [EC:3.1.7.2]
    3.1.7.3 monoterpenyl-diphosphatase
    3.1.7.5 geranylgeranyl diphosphate diphosphatase
    3.1.7.6 farnesyl diphosphatase
      K15793 K15793; acyclic sesquiterpene synthase [EC:4.2.3.49 4.2.3.47 3.1.7.6]
    3.1.7.10 (13E)-labda-7,13-dien-15-ol synthase
      K16086 E3.1.7.10; (13E)-labda-7,13-dien-15-ol synthase [EC:3.1.7.10]
    3.1.7.11 geranyl diphosphate diphosphatase
      K20979 GES; geranyl diphosphate diphosphatase [EC:3.1.7.11]
    3.1.7.12 (+)-kolavelool synthase
      K22313 E3.1.7.12; (+)-kolavelool synthase [EC:3.1.7.12]
    3.1.7.13 neryl diphosphate diphosphatase
      K24668 NES; neryl diphosphate diphosphatase [EC:3.1.7.13]
  3.1.8 Phosphoric-triester hydrolases
    3.1.8.1 aryldialkylphosphatase
      K01045 PON; arylesterase / paraoxonase [EC:3.1.1.2 3.1.8.1]
  3.1.11 Exodeoxyribonucleases producing 5'-phosphomonoesters
    3.1.11.1 exodeoxyribonuclease I
      K01141 sbcB, exoI; exodeoxyribonuclease I [EC:3.1.11.1]
      K20777 EXD2; exonuclease 3'-5' domain-containing protein 2 [EC:3.1.11.1]
      K26049 dexA; Straboviridae exodeoxyribonuclease [EC:3.1.11.1]
    3.1.11.2 exodeoxyribonuclease III
      K01142 xthA, xth; exodeoxyribonuclease III [EC:3.1.11.2]
      K02830 HRAD1, RAD17; cell cycle checkpoint protein [EC:3.1.11.2]
      K10771 APEX1; AP endonuclease 1 [EC:3.1.11.2]
      K10772 APEX2; AP endonuclease 2 [EC:3.1.11.2]
      K10790 TREX1; three prime repair exonuclease 1 [EC:3.1.11.2]
      K10791 TREX2; three prime repair exonuclease 2 [EC:3.1.11.2]
      K10994 RAD9A; cell cycle checkpoint control protein RAD9A [EC:3.1.11.2]
    3.1.11.3 exodeoxyribonuclease (lambda-induced)
      K01143 exo; Enterobacteriaceae phage exonuclease [EC:3.1.11.3]
      K21526 gp6; Autographiviridae exonuclease [EC:3.1.11.3]
      K27376 D15; Demerecviridae flap endonuclease [EC:3.1.11.- 3.1.11.3]
    3.1.11.4 exodeoxyribonuclease (phage SP3-induced)
    3.1.11.5 exodeoxyribonuclease V
      K03581 recD; exodeoxyribonuclease V alpha subunit [EC:3.1.11.5]
      K03582 recB; exodeoxyribonuclease V beta subunit [EC:3.1.11.5]
      K03583 recC; exodeoxyribonuclease V gamma subunit [EC:3.1.11.5]
    3.1.11.6 exodeoxyribonuclease VII
      K03601 xseA; exodeoxyribonuclease VII large subunit [EC:3.1.11.6]
      K03602 xseB; exodeoxyribonuclease VII small subunit [EC:3.1.11.6]
  3.1.12 Exodeoxyribonucleases producing 3'-phosphomonoesters
    3.1.12.1 5' to 3' exodeoxyribonuclease (nucleoside 3'-phosphate-forming)
      K07464 cas4; CRISPR-associated exonuclease Cas4 [EC:3.1.12.1]
  3.1.13 Exoribonucleases producing 5'-phosphomonoesters
    3.1.13.1 exoribonuclease II
      K01147 rnb; exoribonuclease II [EC:3.1.13.1]
      K12573 rnr, vacB; ribonuclease R [EC:3.1.13.1]
      K12579 ISG20; interferon-stimulated gene 20 kDa protein [EC:3.1.13.1]
      K19782 DSS1, MSU1; exoribonuclease II, mitochondrial [EC:3.1.13.1]
      K25165 HELZ2; 3'-5' exoribonuclease HELZ2 [EC:3.1.13.1 5.6.2.6]
    3.1.13.2 exoribonuclease H
    3.1.13.3 oligonucleotidase
      K06881 nrnA; bifunctional oligoribonuclease and PAP phosphatase NrnA [EC:3.1.3.7 3.1.13.3]
    3.1.13.4 poly(A)-specific ribonuclease
      K01148 PARN, PNLDC1; poly(A)-specific ribonuclease [EC:3.1.13.4]
      K12571 PAN2; PAB-dependent poly(A)-specific ribonuclease subunit 2 [EC:3.1.13.4]
      K12603 CNOT6, CCR4; CCR4-NOT transcription complex subunit 6 [EC:3.1.13.4]
      K19612 PDE12; 2',5'-phosphodiesterase [EC:3.1.13.4 3.1.4.-]
    3.1.13.5 ribonuclease D
      K03684 rnd; ribonuclease D [EC:3.1.13.5]
  3.1.14 Exoribonucleases producing 3'-phosphomonoesters
    3.1.14.1 yeast ribonuclease
  3.1.15 Exonucleases that are active with either ribo- or deoxyribonucleic acids and produce 5'-phosphomonoesters
    3.1.15.1 venom exonuclease
  3.1.16 Exonucleases that are active with either ribo- or deoxyribonucleic acids and produce 3'-phosphomonoesters
    3.1.16.1 spleen exonuclease
  3.1.21 Endodeoxyribonucleases producing 5'-phosphomonoesters
    3.1.21.1 deoxyribonuclease I
      K01150 endA; deoxyribonuclease I [EC:3.1.21.1]
      K11994 DNASE1; deoxyribonuclease-1 [EC:3.1.21.1]
    3.1.21.2 deoxyribonuclease IV
      K01151 nfo; deoxyribonuclease IV [EC:3.1.21.2]
      K21525 gp3; Autographiviridae endonuclease I [EC:3.1.21.2]
    3.1.21.3 type I site-specific deoxyribonuclease
      K01153 hsdR; type I restriction enzyme, R subunit [EC:3.1.21.3]
      K01154 hsdS; type I restriction enzyme, S subunit [EC:3.1.21.3]
    3.1.21.4 type II site-specific deoxyribonuclease
      K01155 E3.1.21.4; type II restriction enzyme [EC:3.1.21.4]
      K21512 A; Enterobacteria phage terminase large subunit [EC:3.1.21.4]
    3.1.21.5 type III site-specific deoxyribonuclease
      K01156 res; type III restriction enzyme [EC:3.1.21.5]
    3.1.21.6 CC-preferring endodeoxyribonuclease
    3.1.21.7 deoxyribonuclease V
      K05982 nfi; deoxyribonuclease V [EC:3.1.21.7]
    3.1.21.8 T4 deoxyribonuclease II
      K20841 denA; Straboviridae deoxyribonuclease II [EC:3.1.21.8]
    3.1.21.9 T4 deoxyribonuclease IV
      K20842 denB; Straboviridae deoxyribonuclease IV [EC:3.1.21.9]
    3.1.21.10 crossover junction endodeoxyribonuclease
      K01159 ruvC; crossover junction endodeoxyribonuclease RuvC [EC:3.1.21.10]
      K01160 rusA; crossover junction endodeoxyribonuclease RusA [EC:3.1.21.10]
      K03552 hjr, hjc, hje; holliday junction resolvase [EC:3.1.21.10]
      K17676 CCE1; cruciform cutting endonuclease 1 [EC:3.1.21.10]
      K26527 hjc; Rudiviridae holliday junction resolvase [EC:3.1.21.10]
  3.1.22 Endodeoxyribonucleases producing 3'-phosphomonoesters
    3.1.22.1 deoxyribonuclease II
      K01158 DNASE2; deoxyribonuclease II [EC:3.1.22.1]
    3.1.22.2 Aspergillus deoxyribonuclease K1
    3.1.22.5 deoxyribonuclease X
  3.1.25 Site-specific endodeoxyribonucleases that are specific for altered bases
    3.1.25.1 deoxyribonuclease (pyrimidine dimer)
      K01161 E3.1.25.1; deoxyribonuclease (pyrimidine dimer) [EC:3.1.25.1]
  3.1.26 Endoribonucleases producing 5'-phosphomonoesters
    3.1.26.1 Physarum polycephalum ribonuclease
    3.1.26.2 ribonuclease alpha
    3.1.26.3 ribonuclease III
      K03685 rnc, DROSHA, RNT1; ribonuclease III [EC:3.1.26.3]
    3.1.26.4 ribonuclease H
      K03469 rnhA, RNASEH1; ribonuclease HI [EC:3.1.26.4]
      K03470 rnhB; ribonuclease HII [EC:3.1.26.4]
      K03471 rnhC; ribonuclease HIII [EC:3.1.26.4]
      K10743 RNASEH2A; ribonuclease H2 subunit A [EC:3.1.26.4]
      K14159 rnhA-dnaQ; ribonuclease HI / DNA polymerase III subunit epsilon [EC:3.1.26.4 2.7.7.7]
      K18950 rnh; Straboviridae ribonuclease H [EC:3.1.26.4]
      K21037 P; Hepadnaviridae DNA polymerase / reverse transcriptase / ribonuclease H [EC:2.7.7.7 2.7.7.49 3.1.26.4]
      K22316 rhnA-cobC; ribonuclease H / adenosylcobalamin/alpha-ribazole phosphatase [EC:3.1.26.4 3.1.3.73]
      K25055 RT; HTLV-1 reverse transcriptase / ribonuclease H [EC:2.7.7.49 2.7.7.7 3.1.26.4]
    3.1.26.5 ribonuclease P
      K01164 POP1; ribonuclease P/MRP protein subunit POP1 [EC:3.1.26.5]
      K03536 rnpA; ribonuclease P protein component [EC:3.1.26.5]
      K03537 POP5; ribonuclease P/MRP protein subunit POP5 [EC:3.1.26.5]
      K03538 POP4, RPP29; ribonuclease P protein subunit POP4 [EC:3.1.26.5]
      K03539 RPP1, RPP30; ribonuclease P/MRP protein subunit RPP1 [EC:3.1.26.5]
      K03540 RPR2, RPP21; ribonuclease P protein subunit RPR2 [EC:3.1.26.5]
      K09006 K09006; RNA-free ribonuclease P [EC:3.1.26.5]
      K14522 POP3; ribonuclease P/MRP protein subunit POP3 [EC:3.1.26.5]
      K14523 RPP38; ribonucleases P/MRP protein subunit RPP38 [EC:3.1.26.5]
      K14524 POP6; ribonuclease P/MRP protein subunit POP6 [EC:3.1.26.5]
      K14525 RPP25; ribonucleases P/MRP protein subunit RPP25 [EC:3.1.26.5]
      K14526 POP7, RPP2; ribonuclease P/MRP protein subunit POP7 [EC:3.1.26.5]
      K14527 RPP20, POP7; ribonuclease P/MRP protein subunit RPP20 [EC:3.1.26.5]
      K14528 POP8; ribonuclease P/MRP protein subunit POP8 [EC:3.1.26.5]
      K14529 RPP14; ribonuclease P protein subunit RPP14 [EC:3.1.26.5]
